L-threonine degradation via oxydo-reductase pathway in Shewanella woodyi (strain ATCC 51908 / MS32)

Class: Amino-acid degradation

Sub-pathway: glycine from L-threonine
Step 1 of 2: L-threonine 3-dehydrogenase, gene tdh (Swoo_0064), UniProt B1KL24, EC 1.1.1.103
  L-threonine + NAD(+) = (2S)-2-amino-3-oxobutanoate + NADH + H(+) [RHEA:13161]
  Cofactors: Zn(2+)
  Location: Cytoplasm
  Function: Catalyzes the NAD(+)-dependent oxidation of L-threonine to 2-amino-3-ketobutyrate.
  Evidence for the pathway: by sequence model
